Model for F-actin polymerization mediated by Rap1 signaling
Regulation of Actin Cytoskeleton by Rap1 Binding to RacGEF1. Hyemin Mun, et al. Mol Cells. 2012 Jul 31;34(1):71-76. PMC3887774, F5

Model for F-actin polymerization mediated by Rap1 signaling. Upon chemoattractant stimulation, Rap1 is rapidly and transiently activated. The activated Rap1 (Rap1-GTP) facilitates myosin II disassembly through Phg2, a Ser/Thr kinase, allowing F-actin polymerization at the leading edge of chemotaxing cells (). In addition, the activated Rap1 is also likely involved in stimulation F-actin polymerization through the Rac signaling pathway. Direct interaction of Rap1-GTP with RacGEF1 might contribute to the polymerization of F-actin by RacGEF1/RacB signaling (). The unbroken lines represent the pathways demonstrated previously (; ; ), and the dotted lines should be further confirmed.

Possible Homo sapiens genes, matched automatically to the figure's text: RAP1A, RABGEF1, TERF2IP, RAP1B, AKT2, MYH14, MYO6, MYO10, MYO16, MYO19, MYH1, MYH10, MYH11, MYH13, MYH15, MYH16, MYH2, MYH3, MYH4, MYH6, MYH7, MYH7B, MYH8, MYH9, MYO1A, MYO1B, MYO1C, MYO1D, MYO1E, MYO1F, MYO1G, MYO1H, MYO3A, MYO3B, MYO5A, MYO5B, MYO5C, MYO7A, MYO7B, MYO9A, MYO9B, MYO15A, MYO15B, MYO18A, MYO18B, MYL1, MYL3, MYL4, MYL6, MYL6B, MYL10, MYL12A, MYL12B, MYL2, MYL5, MYL7, MYL9, MYL11, ACTA1, ACTA2, ACTB, ACTC1, ACTG1, ACTG2
